Category: 2p21
Organism: Homo sapiens
Source: CancerGeneCensus, chr band

Members (4):
- EML4, EPAS1, MSH2, SIX2